Relations of Homo sapiens CH25H in HumanCyc, through Pathway Commons
These relations were computed from reaction records, so a cited paper may support only one of the underlying steps.

CH25H catalyses a step that follows the step catalysed by ACOX2 [PMID 8387517, 9852097]; AKR1D1 [PMID 9852097]; AOX1 [PMID 9852097]; BZW1 [PMID 9852097]; CHDH [PMID 9852097, 23906661]; COX15 [PMID 9852097, 12474143]; D2HGDH [PMID 9852097, 15070399]; DHCR24 [PMID 6833883, 9852097, 11519011, 17015489, 17984220, 18216769 and 2 more]; DHCR7 [PMID 9465114, 9634533, 9653161, 9683613, 9852097, 15670717]; GTPBP3 [PMID 9852097, 12011058, 12370316]; HAO1 [PMID 9852097]; L2HGDH [PMID 9852097]; MTO1 [PMID 9852097, 12011058, 12370316]; RETSAT [PMID 9852097].
CH25H catalyses a step that precedes the step catalysed by ACOX2 [PMID 8387517, 9852097]; AKR1D1 [PMID 9852097]; AOX1 [PMID 9852097]; BZW1 [PMID 9852097]; CHDH [PMID 9852097, 23906661]; COX15 [PMID 9852097, 12474143]; D2HGDH [PMID 9852097, 15070399]; GTPBP3 [PMID 9852097, 12011058, 12370316]; HAO1 [PMID 9852097]; L2HGDH [PMID 9852097]; MTO1 [PMID 9852097, 12011058, 12370316]; RETSAT [PMID 9852097].
CH25H controls consumption of cholesterol [PMID 9852097]; hydrogen donor [PMID 9852097].
CH25H controls production of 25-hydroxycholesterol [PMID 9852097]; acceptor [PMID 9852097].